# Hedgehog signaling pathway, HH ligand secretion
KEGG network element N01537, Homo sapiens
Type: Reference

Definition:
HHAT -> HH -- DISP1 >> SCUBE2 -> HH(extracellular)

Steps:
1. HHAT activates HH (SHH, IHH, DHH).
2. HH is converted or moved to HH(extracellular) (SHH, IHH, DHH) by DISP1, then SCUBE2.

Genes:
- HHAT; hedgehog acyltransferase (GeneID 55733)
- SHH; sonic hedgehog signaling molecule (GeneID 6469)
- IHH; Indian hedgehog signaling molecule (GeneID 3549)
- DHH; desert hedgehog signaling molecule (GeneID 50846)
- DISP1; dispatched RND transporter family member 1 (GeneID 84976)
- SCUBE2; signal peptide, CUB domain and EGF like domain containing 2 (GeneID 57758)

Network maps:
- HH signaling (nt06501)

Pathways:
- Hedgehog signaling pathway (hsa04340)

References:
- Qi X and Li X. Mechanistic Insights into the Generation and Transduction of Hedgehog Signaling. Trends Biochem Sci 45:397-410 (2020) doi:10.1016/j.tibs.2020.01.006
- Pan A et al. A review of hedgehog signaling in cranial bone development. Front Physiol 4:61 (2013) doi:10.3389/fphys.2013.00061
